Automatic matches of the figure's words to Homo sapiens gene names (unchecked): STAT1, MYD88, TRAF6, PTEN

Caption: PD-L1 regulatory signaling pathway [23]. Created with Biorender.com
Paper: PD-1/PD-L1 pathway: Current research in breast cancer. Salman Ardi Syamsu, et al. Breast Dis. 2024 Apr 19;43(1). PMC11091639, F8
Pathway figure: PD-L1 regulatory signaling pathway [23]
